Type: protein
Organism: Homo sapiens

Targets:
1. [this protein] up-regulates the activity of GNA13 by binding. PMID 37742189
2. [this protein] up-regulates the activity of GNA14 by binding. PMID 31160049
3. [this protein] up-regulates the activity of GNA15 by binding. PMID 37742189, PMID 35302493
4. [this protein] up-regulates the activity of GNAI1 by binding. PMID 31160049
5. [this protein] up-regulates the activity of GNAI3 by binding. PMID 31160049
6. [this protein] up-regulates the activity of GNAL by binding. PMID 31160049
7. [this protein] up-regulates the activity of GNAO1 by binding. PMID 31160049, PMID 37742189
8. [this protein] up-regulates the activity of GNAQ by binding. PMID 31160049
9. [this protein] up-regulates the activity of GNAS by binding. PMID 37742189, PMID 35302493, PMID 31160049
10. [this protein] up-regulates the activity of GNAZ by binding. PMID 31160049

Regulator: ADORA2B
Identifier: P29275
Protein name: Adenosine receptor A2b